Lipoprotein biosynthesis (signal peptide cleavage) in Salmonella choleraesuis (strain SC-B67)

Class: Protein modification

Member: Lipoprotein signal peptidase, gene lspA (SCH_0041), UniProt Q57TL4, EC 3.4.23.36
  Release of signal peptides from bacterial membrane prolipoproteins. Hydrolyzes -Xaa-Yaa-Zaa-|-(S,diacylglyceryl)Cys-, in which Xaa is hydrophobic (preferably Leu), and Yaa (Ala or Ser) and Zaa (Gly or Ala) have small, neutral side chains.
  Location: Cell inner membrane; Multi-pass membrane protein
  Evidence for the pathway: by sequence model
